KRIT1 (KRIT1, ankyrin repeat containing)
Signalling relations curated in SPIKE. Organism: Homo sapiens.

- Interacts with: STIM2 [PMID 18484746]; ERBB2 [PMID 15080792]; EGFR [PMID 9425043]; CCM2 (IP) [PMID 17657516]; STIM1 [PMID 18484746]